EC 1.11.1.18: bromide peroxidase (BRENDA) (part 3 of 4)

Expression:
- down-regulated (the enzyme is repressed in gametophytes throughout growth period); Neopyropia yezoensis [Matsuda 2015]
- up-regulated (transcript abundance is relatively higher in seaweed samples treated with 50 parts per thousand artificial seawater compared to those treated in 10 and 30 parts per thousand artificial seawater); Gracilaria changii [Baharum 2013]

Localisation:
- chloroplast; Neopyropia yezoensis [Matsuda 2015]
- extracellular (the enzyme is secreted); Thermothelomyces thermophilus, Leptoxyphium fumago [Ranjan 2016, Chen 2018]

Source tissue:
- the thermophilic mold Sporotrichum thermophile produces very low titers of phytase extracellularly in both solid state and submerged fermentations; Thermothelomyces thermophilus [Ranjan 2016]
- commercial preparation; Corallina officinalis [Arnoldsson 2012]
- commercial preparation (lyophilized powder); Corallina officinalis [Archer 2019]
- microplantlet suspension culture (the lowest specific bromoperoxidase activity occurs during the midexponential phase of growth and then increases steeply during the late stationary phase); Ochtodes secundiramea [Rorrer 2001]
- sporophyte (the enzyme is actively expressed in filamentous sporophytes); Neopyropia yezoensis [Matsuda 2015]

Post-translational modification:
- glycoprotein (the enzyme is N-glycosylated, but also contains three potential O-glycosylation sites at positions 181, 185, and 268, it may be possible that the enzyme has one or more O-glycosylation. Deglycosylation using 10.0 U of endoglycosidase Hf (EndoHf) for 3 h at 37°C); Thermothelomyces thermophilus [Ranjan 2016]

Variants:
- chemical synthesis of mono- and dinuclear oxidovanadium(V) complexes of an amine-bis(phenolate) ligand with bromoperoxidase activities, synthetic routes and kinetics of the complexes, NMR studies, kinetics, and mechanism and catalytic cycle, overview. Complex [LV(O)(H2O2)] formed through the oxidation of Br- to Br+ by [LV(O)(O...Br) (H3O)]+ in the presence of H2O2/KBr, can satisfactorily catalyse the oxidative bromination of salicylaldehyde to give 5-bromosalicylaldehyde as a major product along with 3,5-dibromo-salicylaldehyde and 2,3,5-tribromosalicylaldehyde as minor products, in the presence of HClO4 in mixed solvents (H2O : MeOH : THF = 4 : 3 : 2) at 25°C. In the absence of the catalyst, the reaction mixture gives only a 4% conversion of salicylaldehyde to 5-bromosalicylaldehyde. Catalytic parameters for the bromination of salicylaldehyde by KBr/H2O2 (KBr = 40 mmol, H2O2 = 2 ml, i.e. 67 mmol) using two complexes as catalysts; Ascophyllum nodosum [Debnath 2018]
- synthesis, crystal structure, DFT calculations, protein interaction, anticancer potential and bromoperoxidase mimicking activity of oxidoalkoxidovanadium(V) complexes: DFT calculations, protein interaction analysis, circular dichroism study, anticancer activity determination with MCF-7 cells, and determination of mitochondrial membrane potential (MMP) as well as intracellular reactive oxygen species (ROS) production, detailed overview; Ascophyllum nodosum [Biswal 2019]
- D229A (inactive mutant protein); Pseudomonas fluorescens [Pelletier 1995]
- H258Q (inactive mutant protein); Pseudomonas fluorescens [Pelletier 1995]
- H480A (results in the loss of the ability to efficiently oxidize bromide, but retains the ability to oxidize iodide); Corallina officinalis [Carter 2002]
- R379F (increase in affinity for Br-, enables the mutant to oxidize Cl-, decrease in affinity for I-); Gracilaria changii [Baharum 2013]
- R379H (decrease in affinity for Br-); Gracilaria changii [Baharum 2013]
- R397W (the mutant shows a different behaviour on bromide binding compared to the wild type enzyme, (the bromide is missing the hydrogen-binding interaction that held it in the active site of the wild type enzyme)); Corallina pilulifera [Littlechild 2009]
- S97A (inactive mutant protein); Pseudomonas fluorescens [Pelletier 1995]
- S97C (mutant with very low residual activity); Pseudomonas fluorescens [Pelletier 1995]

Subunits:
- x * 54200, calculated from sequence; Streptomyces venezuelae [Facey 1996]
- x * 65000, SDS-PAGE; Fucus distichus [Soedjak 1990]
- x * 65458, calculated; Delisea pulchra [Sandy 2011]
- x * 70000, recombinant enzyme, SDS-PAGE, x * 90000, native enzyme, SDS-PAGE; Thermothelomyces thermophilus [Ranjan 2016]
- x * 74000, SDS-PAGE; Macrocystis pyrifera [Soedjak 1990]
- x * 77000, SDS-PAGE; Laurencia nipponica [Kaneko 2014]
- x * 83000, SDS-PAGE; Ecklonia cava subsp. stolonifera [Hara 1998]
- x * 84000, SDS-PAGE, recombinant protein with His-tag; Gracilaria changii [Baharum 2013]
- dimer (2 * 31000, BPO 1, SDS-PAGE); Kitasatospora aureofaciens [Weng 1991]
- dimer (2 * 32000, SDS-PAGE); Kitasatospora aureofaciens [Krenn 1988]
- dimer (2 * 3400, SDS-PAGE, nonhaem-type bromoperoxidase BPO 1a); Streptomyces griseus [Zeiner 1988]
- dimer (2 * 43000, SDS-PAGE, nonhaem-type bromoperoxidase BPO 1b); Streptomyces griseus [Zeiner 1988]
- dimer (2 * 61000, SDS-PAGE); Streptomyces venezuelae [Knoch 1989]
- dimer (2 * 67400, calculated, 2 * 64200-65000, MALDI-TOF); Ascophyllum nodosum [Wischang 2012]
- dodecamer (12 * 64000, SDS-PAGE); Corallina officinalis [Sheffield 1992]
- homodimer; Ascophyllum nodosum [Geethalakshmi 2009]
- homohexamer (bromoperoxidase II comprises six identical subunits. Converging chains of N-terminal peptides are interwoven at dimer-dimer interfaces in a catenane-type manner. Guanidinium stacks between arginine side chains tighten interfaces by hydrogen bond-clamping between prolyl carboxamide and guanidinium groups, being supplemented by attractive forces from arrays of hydrogen-bonded water molecules, for overcoming like/like repulsion. 40% of the bromoperoxidase II solid state secondary structure derive from helices, 10% from beta-strands, 4% from turns, and 46% from coils. Primary and secondary enzyme structure analysis, comparison of the enzyme structure with other enzyme structures, modeled surface polarization of a VBrPO(AnII)-monomer, detailed overview. Every chain, labeled alphabetically from A to F, contains one molecule of orthovanadate. Disulfide bridges connect thiol groups from cysteine(Cys)41 and Cys77 of one chain to Cys77 and Cys41 to the proximal, linking chain A to chain F, B to C, and D to E. Intramolecular disulfide bridges are formed from Cys117 to Cys126, from Cys474 to Cys502, and from Cys603 to Cys613); Ascophyllum nodosum [Radlow 2018]
- trimer (3 * 31000, BPO 2, SDS-PAGE); Kitasatospora aureofaciens [Weng 1991]
- trimer (3 * 31000, SDS-PAGE, nonhaem-type bromoperoxidase BPO 3); Streptomyces griseus [Zeiner 1988]

Molecular weight:
- 127000-136000 Da (gel filtration); Streptomyces venezuelae [Knoch 1989]
- 127700-130000 Da (MALDI-TOF); Ascophyllum nodosum [Wischang 2012]
- 136000 Da (gel filtration); Ascophyllum nodosum [Wischang 2012]
- 31000 Da (2 * 31000, BPO 1, SDS-PAGE); Kitasatospora aureofaciens [Weng 1991]
- 31000 Da (3 * 31000, BPO 2, SDS-PAGE); Kitasatospora aureofaciens [Weng 1991]
- 31000 Da (3 * 31000, SDS-PAGE, nonhaem-type bromoperoxidase BPO 3); Streptomyces griseus [Zeiner 1988]
- 31400 Da (estimated from SDS-PAGE); Kitasatospora aureofaciens [Chen 2009]
- 32000 Da (2 * 32000, SDS-PAGE); Kitasatospora aureofaciens [Krenn 1988]
- 43000 Da (2 * 43000, SDS-PAGE, nonhaem-type bromoperoxidase BPO 1b); Streptomyces griseus [Zeiner 1988]
- 54200 Da (x * 54200, calculated from sequence); Streptomyces venezuelae [Facey 1996]
- 61000 Da (2 * 61000, SDS-PAGE); Streptomyces venezuelae [Knoch 1989]
- 64000 Da (12 * 64000, SDS-PAGE); Corallina officinalis [Sheffield 1992]
- 64000 Da (SDS-PAGE); Corallina officinalis [Zhang 2011]
- 65000 Da (BPO 1, gel filtration); Kitasatospora aureofaciens [Weng 1991]
- 65000 Da (non-denaturing PAGE); Kitasatospora aureofaciens [Krenn 1988]
- 65000 Da (x * 65000, SDS-PAGE); Fucus distichus [Soedjak 1990]
- 65458 Da (x * 65458, calculated); Delisea pulchra [Sandy 2011]
- 67400 Da (2 * 67400, calculated, 2 * 64200-65000, MALDI-TOF); Ascophyllum nodosum [Wischang 2012]
- 70000 Da (gel filtration, nonhaem-type bromoperoxidase BPO 1a); Streptomyces griseus [Zeiner 1988]
- 74000 Da (x * 74000, SDS-PAGE); Macrocystis pyrifera [Soedjak 1990]
- 740000 Da (meniscus-depletion sedimentation equilibrium); Corallina officinalis [Sheffield 1992]
- 83000 Da (x * 83000, SDS-PAGE); Ecklonia cava subsp. stolonifera [Hara 1998]
- 84000 Da (x * 84000, SDS-PAGE, recombinant protein with His-tag); Gracilaria changii [Baharum 2013]
- 90000 Da (BPO 2, gel filtration); Kitasatospora aureofaciens [Weng 1991]
- 90000 Da (gel filtration, nonhaem-type bromoperoxidase BPO 1b); Streptomyces griseus [Zeiner 1988]
- 90000 Da (gel filtration, nonhaem-type bromoperoxidase BPO 3); Streptomyces griseus [Zeiner 1988]
- 97000 Da (ultracentrifugation); Ascophyllum nodosum [Tromp 1990]

pH optimum:
- 3; Leptoxyphium fumago [Wang 2019]
- 3 (assay at); Leptoxyphium fumago [Chen 2018]
- 4.3 (the pH optimum is independent of H2O2 and KBr when concentrations ranging from 5 to 100 mM); Kitasatospora aureofaciens [Krenn 1988]
- 4.5; Kitasatospora aureofaciens [Chen 2009]
- 4.5 (1 mM sodium acetate buffer, BPO 2); Kitasatospora aureofaciens [Weng 1991]
- 4.5 (nonhaem-type bromoperoxidase BPO 1a); Streptomyces griseus [Zeiner 1988]
- 4.5 (nonhaem-type bromoperoxidase BPO3, at low concentrations of H2O2 (1.6 mM) the pH-optimum shifts from pH 4.5 to pH 4.0); Streptomyces griseus [Zeiner 1988]
- 4.75 (bromination of 1,1-dimethyl-4-chloro-3,5-cyclohexanedione); Streptomyces venezuelae [Knoch 1989]
- 5 (assay at); Kitasatospora aureofaciens [China 2019]
- 5.5 (1 mM sodium acetate buffer, BPO 1); Kitasatospora aureofaciens [Weng 1991]
- 6; Ochtodes secundiramea [Rorrer 2001]
- 6 (optimal bromoperoxidase activity of recombinant wild-type enzyme using low substrate concentrations (0.5 mM H2O2, 5 mM Br-) and high substrate concentrations (5 mM H2O2, 100 mM Br-)); Corallina officinalis [Carter 2002]
- 6-6.5 (maximum bromoperoxidase activity of mutant H480A under conditions of high substrate concentrations (5 mM H2O2 and 100 mM Br-), however with reduced specific activity as compared to recombinant wild-type enzyme); Corallina officinalis [Carter 2002]
- 6-7 (dioxygen formation); Macrocystis pyrifera [Soedjak 1990]
- 6.4; Corallina officinalis [Sheffield 1992]
- 6.4 (assay at); Fragilariopsis cylindrus, Porosira glacialis [Archer 2019]
- 6.5; Ecklonia cava subsp. stolonifera [Hara 1998]
- 6.5 (MES buffer); Kappaphycus alvarezii [Kamenarska 2007]
- 6.5 (assay at); Ascophyllum nodosum [Debnath 2018]
- 6.5-7 (dioxygen formation); Fucus distichus [Soedjak 1990]
- 7; Laurencia nipponica [Kaneko 2014]
- 7 (MES buffer); Corallina officinalis [Archer 2019]
- 7 (assay at); Thermothelomyces thermophilus [Ranjan 2016]
- 7 (rVBPO and nVBPO); Corallina officinalis [Coupe 2007]
- 7-8.5 (catalase activity); Streptomyces venezuelae [Knoch 1989]
- 7.5 (sVBPO); Corallina officinalis [Coupe 2007]

pH range:
- 3-7 (CPO has preferential enzymatic activities under different pH conditions); Leptoxyphium fumago [Wang 2019]
- 3-7 (activity range for CPO-catalyzed halogenation of carbazole, preferential formation of higher substituted bromocarbazoles under acidic conditions); Leptoxyphium fumago [Chen 2018]
- 5-7 (pH 5.0: about 35% of maximal activity, pH 7.0: about 25% of maximal activity); Corallina officinalis [Carter 2002]
- 5.5-10 (pH 5.5: 70-90% of maximal activity depending on enzyme form, pH 10.0: about 40% of maximal activity); Corallina officinalis [Coupe 2007]
- 5.8-7.8 (activity range); Corallina officinalis [Archer 2019]
- 7-7.4; Gracilaria changii [Baharum 2013]

Temperature optimum:
- 25 °C (assay at); Leptoxyphium fumago, Corallina officinalis, Fragilariopsis cylindrus, Porosira glacialis [Wang 2019, Chen 2018, Archer 2019]
- 37 °C (assay at); Thermothelomyces thermophilus [Ranjan 2016]
- 40 °C (nonhaem-type bromoperoxidase BPO 1a); Streptomyces griseus [Zeiner 1988]
- 60 °C (nonhaem-type bromoperoxidase BPO3); Streptomyces griseus [Zeiner 1988]
- 60 °C (recombinant enzyme); Kitasatospora aureofaciens [China 2019]
- 65 °C; Corallina pilulifera [Ohshiro 2002]
- 65 °C (sVBPO); Corallina officinalis [Coupe 2007]

Temperature range:
- 10-80 °C (reaction activity in the presence of recombinant BPO-A1 peaks at 60°C whereas peak in the non-enzymatic activity of H2O2 is not observed in temperature range of 10-70°C. The increase in the activity of the enzyme with propanoic acid around 10-50°C is due to the peroxidation step because high activity in the nonenzymatic oxidative bromination step is maintained at low temperature, which suppresses the decomposition of the active species generated by the reaction between peracid and Br-. The active species is heat-labile. The significant decrease in activity around 65-70°C is attributed to decomposition of the active species); Kitasatospora aureofaciens [China 2019]
- 45-75 °C (45°C: about 50% of maximal activity, 75°C: about 60% of maximal activity); Corallina pilulifera [Ohshiro 2002]
- 5-60 °C (activity range); Corallina officinalis [Archer 2019]

pI:
- 3.5 (isoelectric focusing, BPO 2); Kitasatospora aureofaciens [Weng 1991]
- 3.5 (isoelectric focusing, pH-range 3-10); Kitasatospora aureofaciens [Krenn 1988]
- 3.6 (isoelectric focusing, pH-range 3.5-9.5, nonhaem-type bromoperoxidase BPO 3); Streptomyces griseus [Zeiner 1988]
- 4.5 (isoelectric focusing, BPO 1); Kitasatospora aureofaciens [Weng 1991]
- 4.5 (isoelectric focusing, pH-range: 3.5-9.5); Streptomyces venezuelae [Knoch 1989]
- 4.6 (isoelectric focusing, pH-range 3.5-9.5, nonhaem-type bromoperoxidase BPO 1a); Streptomyces griseus [Zeiner 1988]
- 4.7 (isoelectric focusing, pH-range 3.5-9.5, nonhaem-type bromoperoxidase BPO 1b); Streptomyces griseus [Zeiner 1988]

Thermal stability:
- heat stable enzyme; Kitasatospora aureofaciens [Pelletier 1994]
- the enzyme is extremely thermostable; Corallina officinalis [Sheffield 1992]
- vanadate increases the thermostability. Ag+ and Al3+ lower the thermostability of the enzyme when compared with the control. Mn2+, Fe2+, Co2+, Ni2+, and Ba2+ have slightly positive effects, whereas Li+, Na+, K+, and Rb+ have no effect and Zn2+ lowers the thermostability; Corallina pilulifera [Garcia-Rodriguez 2005]
- 10-80 °C (reaction activity in the presence of recombinant BPO-A1 peaks at 60°C whereas peak in the non-enzymatic activity of H2O2 is not observed in temperature range of 10-70°C. The increase in the activity of the enzyme with propanoic acid around 10-50°C is due to the peroxidation step because high activity in the nonenzymatic oxidative bromination step is maintained at low temperature, which suppresses the decomposition of the active species generated by the reaction between peracid and Br-. The active species is heat-labile. The significant decrease in activity around 65-70°C is attributed to decomposition of the active species. The native BPO-A1 possesses high stability up to 80°C. Recombinant BPO-A1 possesses high peroxidating activity at high temperatures); Kitasatospora aureofaciens [China 2019]
- 50 °C (activity remains constant for at least 4 h); Kitasatospora aureofaciens [Krenn 1988]
- 57 °C (20 min, 50% loss of activity, enzyme preincubated without metal ion); Corallina pilulifera [Garcia-Rodriguez 2005]
- 60 °C (1 h, about 50% loss of activity); Corallina officinalis [Coupe 2007]
- 60 °C (50 min, complete inactivation, nonhaem-type bromoperoxidase BPO 1a); Streptomyces griseus [Zeiner 1988]
- 60 °C (50 min, no loss of activity, nonhaem-type bromoperoxidase BPO 1b); Streptomyces griseus [Zeiner 1988]
- 60 °C (50 min, no loss of activity, nonhaem-type bromoperoxidase BPO 3); Streptomyces griseus [Zeiner 1988]
- 60 °C (the oligomeric structure of the enzyme is not apparently disrupted by exposure to 60°C. The purified bromoperoxidase at 135 nM is maintained in the absence of any protective reagent at 60°C for 24 h. Within 30 min about 60% of the original activity is lost but no further decline in activity is seen over the full course of the incubation); Corallina officinalis [Sheffield 1993]
- 65 °C (20 min, recombinantly expressed enzyme is stable, native enzyme is completely inactivated); Corallina pilulifera [Ohshiro 2002]
- 68 °C (Tm-value); Ecklonia cava subsp. stolonifera [Hara 1998]
- 70 °C (4 h, 36% loss of activity, BPO 2); Kitasatospora aureofaciens [Weng 1991]
- 70 °C (4 h, no inactivation of BPO 1); Kitasatospora aureofaciens [Weng 1991]
- 70 °C (slow inactivation); Kitasatospora aureofaciens [Krenn 1988]
- 72 °C (Tm-value); Ascophyllum nodosum [Tromp 1990]
- 75 °C (20 min, 50% loss of activity, enzyme preincubated with 1 mM vanadate); Corallina pilulifera [Garcia-Rodriguez 2005]
- 80 °C (10 min, complete loss of activity); Ecklonia cava subsp. stolonifera [Hara 1998]
- 80 °C (5 min, 50% loss of ativity, BPO 2); Kitasatospora aureofaciens [Weng 1991]
- 80 °C (5 min, no inactivation of BPO 1); Kitasatospora aureofaciens [Weng 1991]
- 87 °C (20 min, 50% loss of activity, enzyme preincubated with 1 mM Ca2+); Corallina pilulifera [Garcia-Rodriguez 2005]
- 92 °C (20 min, 50% loss of activity, enzyme preincubated with 1 mM Ca2+ and 1 mM vanadium); Corallina pilulifera [Garcia-Rodriguez 2005]

Stability:
- activity half-life times increase along the series of buffers: phosphate Ascophyllum nodosum [Hartung 2009]
- after treatment with a mixture of chloroform/ethanol the enzyme still shows 65% of its initial brominating activity; Streptomyces venezuelae [Knoch 1989]
- Ca2+ significantly increased the enzyme stability. Strontium and magnesium ions have similar effects; Corallina pilulifera [Garcia-Rodriguez 2005]
- circular dichroism measurements showed that the secondary structure is not affected upon incubation in 4% SDS; Ascophyllum nodosum [Tromp 1990]
- denaturation did not occur upon incubation in 4 M guanidine hydrochloride; Ascophyllum nodosum [Tromp 1990]
- dialysis of the enzyme preparation against 1 mM EDTA in 0.1 M citrate-phosphate buffer (pH 3.8) results in loss of enzymic activity. Incubation with vanadium, does not restore the enzymic activity. Also various other metal ions: Zn(II), Fe(II), Cu(II) and Mn(II) are ineffective in the reactivation of the preparation; Kitasatospora aureofaciens [Krenn 1988]
- vanadate increases the thermostability; Corallina pilulifera [Garcia-Rodriguez 2005]

Storage:
- 20°C, in 0.001 mM H2O2-incubated, MES-buffered (pH 6.22) aqueous alcoholic solution, half-life time of about 60 days; Ascophyllum nodosum [Hartung 2009]
- 20°C, in 0.001 mM NaCl-incubated, MES-buffered (pH 6.22) aqueous alcoholic solution, half-life time of about 24 days; Ascophyllum nodosum [Hartung 2009]

Organic solvents:
- 1-propanol (completely intact in the presence of 50% methanol); Ecklonia cava subsp. stolonifera [Hara 1998]
- Ethanol (completely intact in the presence of 50% methanol); Ecklonia cava subsp. stolonifera [Hara 1998]
- Methanol (completely intact in the presence of 50% methanol); Ecklonia cava subsp. stolonifera [Hara 1998]

Crystal structure:
- crystallized from ammonium sulfate solutions in a form suitable for X-ray diffraction analysis. Crystals are grown by the vapour-diffusion technique using the sitting-drop method. X-ray diffraction studies show that the crystals belong to the tetragonal space group P4(1)2(1)2 or P4(3)2(1)2 with a = b = 114.3 and c = 276.0 A. The crystals diffract to at least 2.4 A resolution; Ascophyllum nodosum [Weyand 1996]
- purified native enzyme, hanging drop vapor diffusion method, mixing of 0.001-0.002 ml of 8 mg/ml protein solution with 0.0005-0.001 ml of reservoir solution containing 0.1 M sodium chloride, 0.01 M Tris-HCl, pH 5.5, and 25% PEG 3350 leading to monoclinic crystals, or 0.15 M potassium rhodanide, 0.01 M Tris, pH 7.5, and 19% PEG 3350 leading to hexagonal crystals, both at a temperature of 18°C, X-ray diffraction structure determination and analysis at 2.26 A resolution, molecular replacement and modeling of VBrPO(AnII) using the structure of isozyme VBrPO(AnI) (PDB ID 1QI9) as a template; Ascophyllum nodosum [Radlow 2018]
- sitting drop vapour diffusion method, two crystal forms are obtained, one hexagonal form using ammonium phosphate as precipitant (form 1) and a second cubic vanadium bound form (form 2). The best crystals of the cubic form 2 containing vanadate are only obtained with the wild type enzyme. The optimised conditions use an initial protein concentration of 18 mg/ml in 50 mM Tris-H2SO4, 0.4 M KBr, 1 mM Na3VO4, 20% (w/v) polyethylene glycol 6000. For the wild type enzyme crystals grown in form 2, a mother liquor substituting the precipitant with 25% polyethylene glycol 400 and 25% polyethylene glycol 6000 is used; Corallina pilulifera [Littlechild 2009]
- structure of the enzyme is solved by single isomorphous replacement anomalous scattering X-ray crystallography at 2.0 A resolution. Crystals of the holoenzyme and the apoenzyme are obtained from 2.1 M ammonium sulfate solutions buffered at pH 8.3 and diffract to 2.4 A resolution. The crystals are stable in the X-ray beam for more than one week. They belong to the tetragonal system, space group P4(3)2(1)2, with lattice constants a ?= 114.3 A,? c = 276.0 A; Ascophyllum nodosum [Weyand 1999]
- the crystals exhibit a teardrop morphology and are grown from 2 M ammonium dihydrogen phosphate pH and diffract to beyond 1.7 A resolution. They are in tetragonal space group P4222 with unit-cell dimensions of a = b = 201.9 A, c = 178.19 A, alpha = beta = gamma = 90°; Corallina officinalis [Brindley 1998]
- the hanging-drop vapor diffusion method; Corallina pilulifera [Ohshiro 2002]

Cloning:
- enzyme is overproduced in Streptomyces lividans TK64, up to 30000 times compared to Streptomyces aureofaciens; Kitasatospora aureofaciens [Pfeifer 1992]
- expressed in Escherichia coli BL21(DE3) cells; Kitasatospora aureofaciens, Laurencia nipponica [Chen 2009, Kaneko 2014]
- expression in Escherichia coli; Corallina officinalis [Carter 2002]
- expression in Escherichia coli. Recombinant enzyme and its mutants have no enzyme activities, unless they are activated by Na3VO4; Gracilaria changii [Baharum 2013]
- expression in Saccharomyces cerevisiae; Corallina pilulifera [Ohshiro 2002]
- gene bpo-A1, recombiant expression of His-tagged enzyme in Escherichia coli strain Rosetta 2 (DE3); Kitasatospora aureofaciens [China 2019]
- gene phyA, DNA and amino acid sequence determination and analysis, recombinant expression of the codon-optimized phytase gene in Pichia pastoris strain X-33, quantitative real-time PCR for gene copy number determination; Thermothelomyces thermophilus [Ranjan 2016]
- overexpressed in Escherichia coli. The enzyme is found to be predominantly in the form of inclusion bodies; Corallina officinalis [Coupe 2007]
- the gene is cloned in the positive selection vector pIJ699 and expression in Streptomyces lividans TK64. The cloned bromoperoxidase is overproduced up to 2800fold by the Streptomyces lividans transformant; Kitasatospora aureofaciens [Pelletier 1994]

References:
[Brindley 1998] Brindley, A.A.; Dalby, A.R.; Isupov, M.N.; Littlechild, J.A. Preliminary X-ray analysis of a new crystal form of the vanadium-dependent bromoperoxidase from Corallina officinalis (1998), Acta Crystallogr. Sect. D, 54, 454-457.
[Sheffield 1992] Sheffield, D.J.; Mort, A.J.; Harry, T.; Smith, A.J.; Rogers, L.J. Bromoperoxidase of the macroalga Corallina officinalis (1992), Biochem. Soc. Trans., 20, 284S.
[Sheffield 1993] Sheffield, D.J.; Smith, A.J.; Harry, T.R.; Rogers, L.J. Thermostability of the vanadium bromoperoxidase from Corallina officinalis (1993), Biochem. Soc. Trans., 21, 445S.
[Soedjak 1990] Soedjak, H.S.; Butler, A. Characterization of vanadium bromoperoxidase from Macrocystis and Fucus: reactivity of vanadium bromoperoxidase toward acyl and alkyl peroxides and bromination of amines (1990), Biochemistry, 29, 7974-7981.
[Tromp 1990] Tromp, M.G.; Olafsson, G.; Krenn, B.E.; Wever, R. Some structural aspects of vanadium bromoperoxidase from Ascophyllum nodosum (1990), Biochim. Biophys. Acta, 1040, 192-198.
[Pelletier 1995] Pelletier, I.; Altenbuchner, J.; Mattes, R. A catalytic triad is required by the non-heme haloperoxidases to perform halogenation (1995), Biochim. Biophys. Acta, 1250, 149-157.
[Krenn 1988] Krenn, B.E.; Plat, H.; Wever, R. Purification and some characteristics of a non-haem bromoperoxidase from Streptomyces aureofaciens (1988), Biochim. Biophys. Acta, 952, 255-260.
[Rorrer 2001] Rorrer, G.L.; Tucker, M.P.; Cheney, D.P.; Maliakal, S. Bromoperoxidase activity in microplantlet suspension cultures of the macrophytic red alga Ochtodes secundiramea (2001), Biotechnol. Bioeng., 74, 389-395.
[Garcia-Rodriguez 2005] Garcia-Rodriguez, E.; Ohshiro, T.; Aibara, T.; Izumi, Y.; Littlechild, J. Enhancing effect of calcium and vanadium ions on thermal stability of bromoperoxidase from Corallina pilulifera (2005), J. Biol. Inorg. Chem., 10, 275-282.
[Zeiner 1988] Zeiner, R.; van Pee, K.H.; Lingens, F. Purification and partial characterization of multiple bromoperoxidases from Streptomyces griseus (1988), J. Gen. Microbiol., 134, 3141-3149.
[Knoch 1989] Knoch, M.; van Pee, K.H.; Vining, L.C.; Lingens, F. Purification, properties and immunological detection of a bromoperoxidase-catalase from Streptomyces venezuelae and from a chloramphenicol-nonproducing mutant (1989), J. Gen. Microbiol., 135, 2493-2502.
[Weng 1991] Weng, M.; Pfeifer, O.; Krauss, S.; Lingens, F.; van Pee, K.H. Purification, characterization and comparison of two non-haem bromoperoxidases from Streptomyces aureofaciens ATCC 10762 (1991), J. Gen. Microbiol., 137, 2539-2546.
[Pfeifer 1992] Pfeifer, O.; Pelletier, I.; Altenbuchner, J.; van Pee, K.H. Molecular cloning and sequencing of a non-haem bromoperoxidase gene from Streptomyces aureofaciens ATCC 10762 (1992), J. Gen. Microbiol., 138, 1123-1131.
[Hara 1998] Hara, I.; Sakurai, T. Isolation and characterization of vanadium bromoperoxidase from a marine macroalga, Ecklonia stolonifera (1998), J. Inorg. Biochem., 72, 23-28.
[Carter 2002] Carter, J.N.; Beatty, K.E.; Simpson, M.T.; Butler, A. Reactivity of recombinant and mutant vanadium bromoperoxidase from the red alga Corallina officinalis (2002), J. Inorg. Biochem., 91, 59-69.
[Pelletier 1994] Pelletier, I.; Pfeifer, O.; Altenbuchner, J.; van Pee, K.H. Cloning of a second non-haem bromoperoxidase gene from Streptomyces aureofaciens ATCC 10762: sequence analysis, expression in Streptomyces lividans and enzyme purification (1994), Microbiology, 140, 509-516.
[Facey 1996] Facey, S.J.; Gross, F.; Vining, L.C.; Yang, K.; van Pee, K.H. Cloning, sequencing and disruption of a bromoperoxidase-catalase gene in Streptomyces venezuelae: evidence that it is not required for chlorination in chloramphenicol biosynthesis (1996), Microbiology, 142, 657-665.
[Ohshiro 2002] Ohshiro, T.; Hemrika, W.; Aibara, T.; Wever, R.; Izumi, Y. Expression of the vanadium-dependent bromoperoxidase gene from a marine macro-alga Corallina pilulifera in Saccharomyces cerevisiae and characterization of the recombinant enzyme (2002), Phytochemistry, 60, 595-601.
[Coupe 2007] Coupe, E.E.; Smyth, M.G.; Fosberry, A.P.; Hall, R.M.; Littlechild, J.A. The dodecameric vanadium-dependent haloperoxidase from the marine algae Corallina officinalis: Cloning, expression, and refolding of the recombinant enzyme (2007), Protein Expr. Purif., 52, 265-272.
[Kamenarska 2007] Kamenarska, Z.; Taniguchi, T.; Ohsawa, N.; Hiraoka, M.; Itoh, N. A vanadium-dependent bromoperoxidase in the marine red alga Kappaphycus alvarezii (Doty) Doty displays clear substrate specificity (2007), Phytochemistry, 68, 1358-1366.
[Littlechild 2009] Littlechild, J.; Garcia Rodriguez, E.; Isupov, M. Vanadium containing bromoperoxidase--insights into the enzymatic mechanism using X-ray crystallography (2009), J. Inorg. Biochem., 103, 617-621.
[Geethalakshmi 2009] Geethalakshmi, K.R.; Waller, M.P.; Thiel, W.; Buehl, M. 51V NMR chemical shifts calculated from QM/MM models of peroxo forms of vanadium haloperoxidases (2009), J. Phys. Chem. B, 113, 4456-4465.
[Hartung 2009] Hartung, J.; Dumont, Y.; Greb, M.; Hach, D.; Koehler, F.; Schulz, H.; Casny, M.; Rehder, D.; Vilter, H. On the reactivity of bromoperoxidase I (Ascophyllum nodosum) in buffered organic media: Formation of carbon bromine bonds (2009), Pure Appl. Chem., 81, 1251-1264.
[Chen 2009] Chen, B.; Cai, Z.; Wu, W.; Huang, Y.; Pleiss, J.; Lin, Z. Morphing activity between structurally similar enzymes: From heme-free bromoperoxidase to lipase (2009), Biochemistry, 48, 11496-11504.
[Zhang 2011] Zhang, B.; Cao, X.; Cheng, X.; Wu, P.; Xiao, T.; Zhang, W. Efficient purification with high recovery of vanadium bromoperoxidase from Corallina officinalis (2011), Biotechnol. Lett., 33, 545-548.
[Sandy 2011] Sandy, M.; Carter-Franklin, J.N.; Martin, J.D.; Butler, A. Vanadium bromoperoxidase from Delisea pulchra: enzyme-catalyzed formation of bromofuranone and attendant disruption of quorum sensing (2011), Chem. Commun. (Camb. ), 47, 12086-12088.
[Arnoldsson 2012] Arnoldsson, K.; Andersson, P.; Haglund, P. Formation of environmentally relevant brominated dioxins from 2,4,6,-tribromophenol via bromoperoxidase-catalyzed dimerization (2012), Environ. Sci. Technol., 46, 7239-7244.
[Baharum 2013] Baharum, H.; Chu, W.C.; Teo, S.S.; Ng, K.Y.; Rahim, R.A.; Ho, C.L. Molecular cloning, homology modeling and site-directed mutagenesis of vanadium-dependent bromoperoxidase (GcVBPO1) from Gracilaria changii (Rhodophyta) (2013), Phytochemistry, 92, 49-59.
[Wischang 2012] Wischang, D.; Hartung, J. Bromination of phenols in bromoperoxidase-catalyzed oxidations (2012), Tetrahedron, 68, 9456-9463.
[Weyand 1996] Weyand, M.; Hecht, H.J.; Vilter, H.; Schomburg, D. Crystallization and preliminary X-ray analysis of a vanadium-dependent peroxidase from Ascophyllum nodosum (1996), Acta Crystallogr. Sect. D, 52, 864-865.
[Weyand 1999] Weyand, M.; Hecht, H.; Kiess, M.; Liaud, M.; Vilter, H.; Schomburg, D. X-ray structure determination of a vanadium-dependent haloperoxidase from Ascophyllum nodosum at 2.0 A resolution (1999), J. Mol. Biol., 293, 595-611.
[Kaneko 2014] Kaneko, K.; Washio, K.; Umezawa, T.; Matsuda, F.; Morikawa, M.; Okino, T. cDNA cloning and characterization of vanadium-dependent bromoperoxidases from the red alga Laurencia nipponica (2014), Biosci. Biotechnol. Biochem., 78, 1310-1319 .
[Matsuda 2015] Matsuda, R.; Ozgur, R.; Higashi, Y.; Takechi, K.; Takano, H.; Takio, S. Preferential expression of a bromoperoxidase in sporophytes of a red alga, Pyropia yezoensis (2015), Mar. Biotechnol., 17, 199-210 .
[Ranjan 2016] Ranjan, B.; Satyanarayana, T. Recombinant HAP phytase of the thermophilic mold Sporotrichum thermophile expression of the codon-optimized phytase gene in Pichia pastoris and applications (2016), Mol. Biotechnol., 58, 137-147 .
[Radlow 2018] Radlow, M.; Czjzek, M.; Jeudy, A.; Dabin, J.; Delage, L.; Leblanc, C.; Hartung, J. X-ray diffraction and density functional theory provide insight into vanadate binding to homohexameric bromoperoxidase II and the mechanism of bromide oxidation (2018), ACS Chem. Biol., 13, 1243-1259 .
[China 2019] China, H.; Ogino, H. A useful propionate cofactor enhancing activity for organic solvent-tolerant recombinant metal-free bromoperoxidase (perhydrolase) from Streptomyces aureofaciens (2019), Biochem. Biophys. Res. Commun., 516, 327-332 .
[Debnath 2018] Debnath, M.; Dolai, M.; Pal, K.; Bhunya, S.; Paul, A.; Lee, H.M.; Ali, M. Mono- and dinuclear oxidovanadium(V) complexes of an amine-bis(phenolate) ligand with bromoperoxidase activities synthesis, characterization, catalytic, kinetic and computational studies (2018), Dalton Trans., 47, 2799 .
[Wang 2019] Wang, K.; Huang, X.; Lin, K. Multiple catalytic roles of chloroperoxidase in the transformation of phenol products and pathways (2019), Ecotoxicol. Environ. Saf., 179, 96-103 .
[Chen 2018] Chen, Y.; Lin, K.; Chen, D.; Wang, K.; Zhou, W.; Wu, Y.; Huang, X. Formation of environmentally relevant polyhalogenated carbazoles from chloroperoxidase-catalyzed halogenation of carbazole (2018), Environ. Pollut., 232, 264-273 .
[Archer 2019] Archer, S.; Posman, K.; DeStefano, J.; Harrison, A.; Ladina, A.; Cheff, E.; Witt, D. Fluorescent detection of bromoperoxidase activity in microalgae and planktonic microbial communities using aminophenyl fluorescein (2019), Front. Mar. Sci., 6, 68 .
[Biswal 2019] Biswal, D.; Pramanik, N.; Drew, M.; Jangra, N.; Maurya, M.; Kundu, M.; Sil, P.; Chakrabarti, S. Synthesis, crystal structure, DFT calculations, protein interaction, anticancer potential and bromoperoxidase mimicking activity of oxidoalkoxidovanadium(V) complexes (2019), New J. Chem., 43, 17783-17800 .